Organism: Haemophilus influenzae (strain ATCC 51907 / DSM 11121 / KW20 / Rd)

Sub-pathway: L-seryl-tRNA(Sec) from L-serine and tRNA(Sec)
Step 1 of 1: Serine--tRNA ligase, gene serS (HI_0110), UniProt P43833, EC 6.1.1.11
  tRNA(Ser) + L-serine + ATP = L-seryl-tRNA(Ser) + AMP + diphosphate + H(+) [RHEA:12292]
  tRNA(Sec) + L-serine + ATP = L-seryl-tRNA(Sec) + AMP + diphosphate + H(+) [RHEA:42580]
  Location: Cytoplasm
  Evidence for the pathway: by sequence model

Sub-pathway: selenocysteinyl-tRNA(Sec) from L-seryl-tRNA(Sec) (bacterial route)
Step 1 of 1: L-seryl-tRNA(Sec) selenium transferase, gene selA (HI_0708), UniProt P43910, EC 2.9.1.1
  L-seryl-tRNA(Sec) + selenophosphate + H(+) = L-selenocysteinyl-tRNA(Sec) + phosphate [RHEA:22728]
  Cofactors: pyridoxal 5'-phosphate
  Location: Cytoplasm
  Function: Converts seryl-tRNA(Sec) to selenocysteinyl-tRNA(Sec) required for selenoprotein biosynthesis.
  Evidence for the pathway: by sequence model

Pathway: selenocysteinyl-tRNA(Sec) biosynthesis (aminoacyl-trna biosynthesis) in Haemophilus influenzae (strain ATCC 51907 / DSM 11121 / KW20 / Rd).
